Pathway: Ferroptosis in PDAC
Organism: Homo sapiens
SIGNOR pathway: SIGNOR-FIP

Causal relations, from stimulus to outcome:
1. FTL (Ferritin light chain) is a component of Ferritin (complex).
  Evidence (PMID 39534872; Homo sapiens): Ferritin is a spherical protein complex composed of 24 subunits, which include two types: the heavy chain (FTH1) and the light chain (FTL).
2. FTH1 (Ferritin heavy chain) is a component of Ferritin (complex).
  Evidence (PMID 39534872; Homo sapiens): Ferritin is a spherical protein complex composed of 24 subunits, which include two types: the heavy chain (FTH1) and the light chain (FTL).
3. ROS (stimulus) [extracellular] up-regulates Lipid peroxidation (phenotype).
  Evidence (PMID 37834426; Homo sapiens, pancreatic ductal adenocarcinoma cell): ROS are constantly produced in the tumor cell due to high cell metabolism, which is even higher when exposed to chemotherapy. Tumor cells have detoxifying mechanisms, such as Mn-SOD or the GSH-GPX system. However, when a threshold of ROS is exceeded in the tumor cell, the cell's antioxidant systems are overwhelmed, resulting in lipid peroxidation and, ultimately, ferroptosis. altering the cellular ROS balance by combining oxidizing agents or with inhibitors of the main cellular detoxifiers triggers ferroptosis in PDAC.
4. Hypoxia (stimulus) [extracellular] up-regulates the activity of HIF1A [nuclear factor].
  Evidence (PMID 11248550; Homo sapiens): The HIF-1α subunit is subjected to oxygen-dependent ubiquitination and proteasomal degradation that is mediated by the von Hippel-Lindau protein. Interaction of HIF-1α transactivation domains with coactivators is induced by hypoxia.
5. hydrogen peroxide (small molecule) up-regulates ROS (stimulus) [extracellular] (indirect).
  Evidence (PMID 35681445; Homo sapiens): The ROS, including superoxide anion, hydrogen peroxide, and nitric oxide, play both beneficial and detrimental roles depending upon their levels and cellular microenvironment.
6. hydrogen peroxide (small molecule) up-regulates the activity of KEAP1 by chemical modification at CYS624 (IDQQNCTc).
  Evidence (PMID 32284348; Homo sapiens): In response to oxidative stress, the direct binding of stressors to reactive cysteine residues results in a conformation change in KEAP1, which inhibits the ubiquitination of NRF2. the sensor for H2O2 consists of four residues within KEAP1: Cys226, Cys613, Cys622, and Cys624.KEAP1 uses multiple sensing mechanisms to coordinate the NRF2-dependent oxidative stress response.
7. iron(3+) (small molecule) down-regulates the quantity of SLC40A1 [receptor] by relocalization.
  Evidence (PMID 39534872; Homo sapiens): Fe3+ is taken up by TFRC and exported by SLC40A1. Inside the cell, Fe3+ is reduced to Fe2+, with excess iron stored in ferritin (composed of FTH1 and FTL) or sequestered by MT1G.
8. iron(3+) (small molecule) up-regulates the quantity of TFRC [receptor] by relocalization.
  Evidence (PMID 39534872; Homo sapiens): Fe3+ is taken up by TFRC and exported by SLC40A1. Inside the cell, Fe3+ is reduced to Fe2+, with excess iron stored in ferritin (composed of FTH1 and FTL) or sequestered by MT1G.
9. iron(3+) (small molecule) up-regulates the quantity of iron(2+) (small molecule) as its precursor.
  Evidence (PMID 39534872; Homo sapiens): Fe3+ is taken up by TFRC and exported by SLC40A1. Inside the cell, Fe3+ is reduced to Fe2+, with excess iron stored in ferritin (composed of FTH1 and FTL) or sequestered by MT1G.
10. ROCK1 (Rho-associated protein kinase 1) up-regulates the activity of MAPK8 by phosphorylation.
  Evidence (PMID 15068801; Homo sapiens): Instead, we found that rock activates jnk, which then phosphorylates c-jun and atf2 when bound to the c-jun promoter.
11. SQSTM1 (Sequestosome-1) destabilizes KEAP1 by ubiquitination.
  Evidence (PMID 39534872; Homo sapiens): When autophagy is impaired, accumulated SQSTM1 interacts with KEAP1, leading to the proteasomal degradation of KEAP1. This interaction sequesters KEAP1 away from NFE2L2, preventing the ubiquitination and degradation of NFE2L2. Consequently, NFE2L2 is stabilized and translocates to the nucleus, where it dimerizes with sMAF proteins.
12. miR-3173-5p (microRNA) represses the expression of ACSL4 by translation regulation.
  Evidence (PMID 37003125; Homo sapiens, pancreatic ductal adenocarcinoma cell): CAFs promoted chemoresistance in PDAC cells following GEM treatment by secreting exosomes, and maintaining signaling communication with cancer cells. Mechanistically, miR-3173-5p derived from CAF exosomes sponged ACSL4 and inhibited ferroptosis after uptake by cancer cells.
13. iron(2+) (small molecule) down-regulates the quantity of Ferritin (complex) by binding.
  Evidence (PMID 39534872; Homo sapiens): Fe3+ is taken up by TFRC and exported by SLC40A1. Inside the cell, Fe3+ is reduced to Fe2+, with excess iron stored in ferritin (composed of FTH1 and FTL) or sequestered by MT1G.
14. ACSL4 (Long-chain-fatty-acid--CoA ligase 4) up-regulates Ferroptosis (phenotype) (indirect).
  Evidence (PMID 27565726; Homo sapiens, pancreatic ductal adenocarcinoma cell): Overexpression of ACSL4 promotes ferroptosis
15. KEAP1 (Kelch-like ECH-associated protein 1) down-regulates the quantity of NFE2L2 [nuclear factor] by ubiquitination.
  Evidence (PMID 31257023; Homo sapiens): Keap1 is a substrate receptor of a Cul3-RING ubiquitin ligase (CRL3) that, in physiological conditions, constitutively binds and targets Nrf2 for degradation
16. Lipid peroxidation (phenotype) up-regulates Ferroptosis (phenotype).
  Evidence (PMID 37834426; Homo sapiens, pancreatic ductal adenocarcinoma cell): ROS are constantly produced in the tumor cell due to high cell metabolism, which is even higher when exposed to chemotherapy. Tumor cells have detoxifying mechanisms, such as Mn-SOD or the GSH-GPX system. However, when a threshold of ROS is exceeded in the tumor cell, the cell's antioxidant systems are overwhelmed, resulting in lipid peroxidation and, ultimately, ferroptosis. altering the cellular ROS balance by combining oxidizing agents or with inhibitors of the main cellular detoxifiers triggers ferroptosis in PDAC.
17. HIF1A (Hypoxia-inducible factor 1-alpha) [nuclear factor] increases the expression of P4HA1 by transcriptional regulation.
  Evidence (PMID 40332386; Homo sapiens, pancreatic ductal adenocarcinoma cell): Hypoxia upregulates P4HA1 expression in PDAC PDOs through HIF1α. Our results show that the treatment of PDO4 and PDO11 cells with 10 μmol/L of PX-478 for 24 hours reduced the levels of P4HA1 in hypoxia (Fig. 2F), suggesting P4HA1 expression in hypoxia is regulated by HIF1α expression.
18. P4HA1 (Prolyl 4-hydroxylase subunit alpha-1) up-regulates the activity of HIF1A [nuclear factor] (indirect).
  Evidence (PMID 31239153): P4HA1 regulates HIF1a activity in pancreatic cancer. P4HA1 can also increase HIF1a protein level in PDAC cells indicative of a positive feedback loop between P4HA1 and HIF1a.
19. P4HA1 increases the expression of HMGCS1 by transcriptional regulation.
  Evidence (PMID 36702290; Homo sapiens, nasopharyngeal carcinoma cell): In this study, we found that the prolyl 4-hydroxylase (P4H) subunit P4HA1 protects NPC cells from erastin-induced ferroptosis by activating HMGCS1, a key enzyme in the mevalonate pathway. Our results show that HMGCS1 and HMGCR are regulated by P4HA subunits at the transcriptional level (Fig. S4).
20. P4HA1 up-regulates Glycolysis (phenotype) (indirect).
  Evidence (PMID 31239153): Subsequent functional experiments confirmed our conclusions that P4HA1 is a crucial regulator of PDAC glycolysis. Therefore, our findings uncovered a previous unprecedented role of P4HA1 in cancers. Increased glycolysis provides cancer cells with abundant cellular buildings and reducing substrate, which are needed for rapid cell proliferation
21. P4HA1 increases the expression of HMGCR by transcriptional regulation.
  Evidence (PMID 36702290; Homo sapiens, nasopharyngeal carcinoma cell): In this study, we found that the prolyl 4-hydroxylase (P4H) subunit P4HA1 protects NPC cells from erastin-induced ferroptosis by activating HMGCS1, a key enzyme in the mevalonate pathway. Our results show that HMGCS1 and HMGCR are regulated by P4HA subunits at the transcriptional level (Fig. S4).
22. P4HA1 up-regulates the quantity of Collagen (protein family) by chemical modification.
  Evidence (PMID 40332386; Homo sapiens, pancreatic ductal adenocarcinoma cell): P4HA1 Mediates Hypoxia-Induced Invasion in Human Pancreatic Cancer Organoids.Collagen prolyl 4-hydroxylase subunit alpha-1 (P4HA1) is the most common isoform of the collagen prolyl 4-hydroxylases and contributes to collagen synthesis and deposition
23. NFE2L2 (Nuclear factor erythroid 2-related factor 2) [nuclear factor] increases the expression of SLC40A1 [receptor] by transcriptional regulation.
  Evidence (PMID 39534872; Homo sapiens): NFE2L2 is stabilized and translocates to the nucleus, where it dimerizes with sMAF proteins. This complex binds to AREs to mediate the transcription of genes involved in iron metabolism, GSH metabolism, and ROS detoxification. SLC40A1 is a target gene of NFE2L2, with a putative ARE identified approximately -7 kb upstream of the SLC40A1 core promoter.
24. NFE2L2 [nuclear factor] increases the expression of Ferritin (complex) by transcriptional regulation.
  Evidence (PMID 39534872; Homo sapiens): NFE2L2 is stabilized and translocates to the nucleus, where it dimerizes with sMAF proteins. This complex binds to AREs to mediate the transcription of genes involved in iron metabolism, GSH metabolism, and ROS detoxification. In HCC cells, NFE2L2-mediated upregulation of FTH1 enhances the cellular antioxidant defense by increasing the capacity for iron storage, thereby reducing erastin- or sorafenib-induced ferroptosis
25. NFE2L2 [nuclear factor] increases the expression of ABCB6 by transcriptional regulation.
  Evidence (PMID 39534872; Homo sapiens): NFE2L2 is stabilized and translocates to the nucleus, where it dimerizes with sMAF proteins. This complex binds to AREs to mediate the transcription of genes involved in iron metabolism, GSH metabolism, and ROS detoxification.Two critical enzymes in this pathway, ATP binding cassette subfamily B member 6 (ABCB6) and ferrochelatase (FECH), are regulated by the transcription factor NFE2L2 and play significant roles in inhibiting ferroptosis when upregulated.
26. NFE2L2 [nuclear factor] increases the expression of HMOX1 by transcriptional regulation.
  Evidence (PMID 39534872; Homo sapiens): NFE2L2 is stabilized and translocates to the nucleus, where it dimerizes with sMAF proteins. This complex binds to AREs to mediate the transcription of genes involved in iron metabolism, GSH metabolism, and ROS detoxification.Heme oxygenase 1 (HMOX1, also known as HO-1), an NFE2L2-dependent inducible enzyme, plays a crucial role in the degradation of heme, a pro-oxidant, into three biologically active products: biliverdin, free iron, and carbon monoxide
27. NFE2L2 [nuclear factor] increases the expression of PIR by transcriptional regulation.
  Evidence (PMID 39534872; Homo sapiens, pancreatic ductal adenocarcinoma cell): The activation of NFE2L2 is pivotal in protecting cells from ferroptotic death. To achieve this protective function, NFE2L2 regulates a broad spectrum of genes involved in multiple cellular pathways, including those that modulate ROS, detoxify harmful agents, and repair damaged proteins. In human pancreatic cancer cell lines, the expression of PIR is upregulated by NFE2L2 in response to ferroptosis-inducing agents (erastin or RSL3)
28. NFE2L2 [nuclear factor] increases the expression of GSS by transcriptional regulation.
  Evidence (PMID 39534872; Homo sapiens): NFE2L2 is stabilized and translocates to the nucleus, where it dimerizes with sMAF proteins. This complex binds to AREs to mediate the transcription of genes involved in iron metabolism, GSH metabolism, and ROS detoxification.Importantly, GCLC, GCLM, GSS, and GSR are transcriptional targets of NFE2L2. Their upregulation is implicated in conferring resistance to ferroptosis across various contexts, including chemotherapy and radiation therapy
29. NFE2L2 [nuclear factor] increases the expression of NQO1 (NAD(P)H dehydrogenase [quinone] 1, Pongo abelii) by transcriptional regulation.
  Evidence (PMID 39534872; Homo sapiens): NFE2L2 is stabilized and translocates to the nucleus, where it dimerizes with sMAF proteins. This complex binds to AREs to mediate the transcription of genes involved in iron metabolism, GSH metabolism, and ROS detoxification.NFE2L2-mediated upregulation of NQO1 is implicated in promoting resistance to ferroptosis inducers, such as erastin and sorafenib, in HCC cells
30. NFE2L2 [nuclear factor] increases the expression of GCLM by transcriptional regulation.
  Evidence (PMID 39534872; Homo sapiens): NFE2L2 is stabilized and translocates to the nucleus, where it dimerizes with sMAF proteins. This complex binds to AREs to mediate the transcription of genes involved in iron metabolism, GSH metabolism, and ROS detoxification.Importantly, GCLC, GCLM, GSS, and GSR are transcriptional targets of NFE2L2. Their upregulation is implicated in conferring resistance to ferroptosis across various contexts, including chemotherapy and radiation therapy
31. NFE2L2 [nuclear factor] increases the expression of GSR by transcriptional regulation.
  Evidence (PMID 39534872; Homo sapiens): NFE2L2 is stabilized and translocates to the nucleus, where it dimerizes with sMAF proteins. This complex binds to AREs to mediate the transcription of genes involved in iron metabolism, GSH metabolism, and ROS detoxification.Importantly, GCLC, GCLM, GSS, and GSR are transcriptional targets of NFE2L2. Their upregulation is implicated in conferring resistance to ferroptosis across various contexts, including chemotherapy and radiation therapy
32. PIR (Pirin) up-regulates the activity of NFE2L2 [nuclear factor] by binding.
  Evidence (PMID 33373853; Homo sapiens, pancreatic ductal adenocarcinoma cell): In contrast, the depletion of PIR initiates HMGB1-dependent autophagy by binding to BECN1, and subsequently promotes ferroptosis by activating ACSL4.
33. HMGCS1 (Hydroxymethylglutaryl-CoA synthase, cytoplasmic) down-regulates Ferroptosis (phenotype) (indirect).
  Evidence (PMID 36702290; Homo sapiens, nasopharyngeal carcinoma cell): In this study, we found that the prolyl 4-hydroxylase (P4H) subunit P4HA1 protects NPC cells from erastin-induced ferroptosis by activating HMGCS1, a key enzyme in the mevalonate pathway.
34. Collagen (protein family: COL6A6, COL6A5, COL1A1, COL2A1, COL3A1, COL4A1, COL5A2, COL1A2, COL4A2, COL11A1, COL6A1, COL6A2, COL6A3, COL11A2, COL9A1, COL5A1, COL8A2, COL5A3, COL8A1, COL4A5, COL15A1, COL18A1, COL4A4, COL4A3, COL7A1, COL10A1, COL14A1, COL16A1, COL4A6, COL9A3, COL9A2, COL19A1, COL24A1, COL28A1, COL13A1, COL23A1, COL27A1, COL22A1, COL26A1, COL21A1, COL12A1, COL25A1, COL20A1, COL17A1) up-regulates ECM_synthesis (phenotype) [extracellular] (indirect).
  Evidence (PMID 35268340; Homo sapiens): The extracellular matrix is a structure composed of many molecules, including fibrillar (types I, II, III, V, XI, XXIV, XXVII) and non-fibrillar collagens (mainly basement membrane collagens: types IV, VIII, X), non-collagenous glycoproteins (elastin, laminin, fibronectin, thrombospondin, tenascin, osteopontin, osteonectin, entactin, periostin) embedded in a gel of negatively charged water-retaining glycosaminoglycans (GAGs) such as non-sulfated hyaluronic acid (HA) and sulfated GAGs which are linked to a core protein to form proteoglycans (PGs).

Genes: ABCB6, ACSL4, COL10A1, COL11A1, COL11A2, COL12A1, COL13A1, COL14A1, COL15A1, COL16A1, COL17A1, COL18A1, COL19A1, COL1A1, COL1A2, COL20A1, COL21A1, COL22A1, COL23A1, COL24A1, COL25A1, COL26A1, COL27A1, COL28A1, COL2A1, COL3A1, COL4A1, COL4A2, COL4A3, COL4A4, COL4A5, COL4A6, COL5A1, COL5A2, COL5A3, COL6A1, COL6A2, COL6A3, COL6A5, COL6A6, COL7A1, COL8A1, COL8A2, COL9A1, COL9A2, COL9A3, FTH1, FTL, GCLM, GSR, GSS, HIF1A, HMGCR, HMGCS1, HMOX1, KEAP1, MAPK8, NFE2L2, NQO1, P4HA1, PIR, ROCK1, SLC40A1, SQSTM1, TFRC